MNXR143173: Inositol phosphorylceramide ceramide 2 26C phospholipase C

Reaction: Inositol phosphorylceramide ceramide 2 26C (yeast specific) (MNXM11887) + 100 H2O (WATER) = 100 1D-myo-inositol 1-phosphate (MNXM1364687) + 100 Ceramide 2 Phytosphingosinen C260 (MNXM2989)
Not balanced or not checked.
Compounds:
- Inositol phosphorylceramide ceramide 2 26C (yeast specific) (MNXM11887; biggM:ipc226_SC)
- H2O (WATER; mnx:WATER), H2O, charge 0, SMILES [H]O[H]
- 1D-myo-inositol 1-phosphate (MNXM1364687; chebi:58433), C6H11O9P, charge -2, SMILES O=P([O-])([O-])O[C@@H]1[C@H](O)[C@H](O)[C@@H](O)[C@H](O)[C@H]1O
- Ceramide 2 Phytosphingosinen C260 (MNXM2989; biggM:cer2_26)

The same reaction in each source database:
- BiGG IPC226PLC_SC (Inositol phosphorylceramide ceramide 2 26C phospholipase C): H+ + 1D-myo-Inositol 1-phosphate + Ceramide 2  Phytosphingosinen C260  C44H89NO4 = H2O H2O + 0.01 Inositol phosphorylceramide  ceramide 2  26C   yeast specific C5000H9900N100O1200P100
